ITGAV
Organism: Homo sapiens
Identifier: P06756
Protein name: Integrin alpha-V

Regulation collected from pathway and interaction resources:
- FN1 (Fibronectin) activates ITGAV [CellTalkDB, ELM, EMBRACE, Fantom5, HINT, KEGG, Lit-BM-17, Ramilowski2015, STRING, Wang, connectomeDB2020, iTALK; PMID 23154389, 1532572, 1694173, 17015452, 17158881, 18480047, 24658351, 27033701, 9117344, 31964886, 19738201]
- TGFB1 (Transforming growth factor beta-1 proprotein) acts on ITGAV [CellTalkDB, Cellinker, ELM, EMBRACE, Fantom5, HINT, HPRD, Ramilowski2015, connectomeDB2020, iTALK; PMID 11970960, 12415008, 22278742, 25383667, 25617764, 27033701, 28117447, 31792290, 31955848, 21677751, 36008481]
- SPP1 (Osteopontin) activates ITGAV [CellTalkDB, ELM, Fantom5, HPMR, HPRD, Ramilowski2015, SPIKE, Wang, connectomeDB2020, iTALK; PMID 10835423, 27033701, 7537271, 7592829, 16713569]
- ADAM9 (Disintegrin and metalloproteinase domain-containing protein 9) activates ITGAV [CellTalkDB, Fantom5, HPMR, HPRD, Ramilowski2015, Wang, connectomeDB2020, iTALK; PMID 11162558, 15361064, 15]
- CCN1 (CCN family member 1) acts on ITGAV [CellTalkDB, Cellinker, EMBRACE, Fantom5, HPRD, Ramilowski2015, STRING, connectomeDB2020, iTALK; PMID 10821835, 11287419, 11]
- FBN1 (Fibrillin-1) acts on ITGAV [CellTalkDB, Cellinker, ELM, EMBRACE, Fantom5, Ramilowski2015, STRING, connectomeDB2020, iTALK; PMID 20686071, 18653538, 8617364]
- ICAM4 (Intercellular adhesion molecule 4) activates ITGAV [CellTalkDB, Fantom5, HPMR, HPRD, Ramilowski2015, Wang, connectomeDB2020, iTALK; PMID 15355350, 11435317, 11]
- PTK2 (Focal adhesion kinase 1) activates ITGAV [Adhesome, HPRD, Lit-BM-17, PhosphoPoint, Wang; PMID 11927607, 19889638, 23397142]
- ANGPTL3 (Angiopoietin-related protein 3) acts on ITGAV [CellTalkDB, EMBRACE, Fantom5, HPRD, Ramilowski2015, SPIKE, STRING, connectomeDB2020, iTALK; PMID 11877390, 17145710]
- TNC (Tenascin) activates ITGAV [CellTalkDB, EMBRACE, Fantom5, STRING, Wang, connectomeDB2020, iTALK; PMID 32196115, 9314546]
- ADAM15 (Disintegrin and metalloproteinase domain-containing protein 15) acts on ITGAV [CellTalkDB, Cellinker, EMBRACE, Fantom5, Ramilowski2015, STRING, connectomeDB2020, iTALK; PMID 9914169]
- AZGP1 (Zinc-alpha-2-glycoprotein) acts on ITGAV [CellTalkDB, Fantom5, HPRD, Ramilowski2015, connectomeDB2020, iTALK; PMID 9813179]
- CALR (Calreticulin) acts on ITGAV [Adhesome, CellTalkDB, EMBRACE, Fantom5, HPRD, Ramilowski2015, Wang, connectomeDB2020, iTALK; PMID 12196561]
- CBL (E3 ubiquitin-protein ligase CBL) inhibits ITGAV [Adhesome, Wang; PMID 16600665]
- CCN3 (CCN family member 3) acts on ITGAV [Guide2Pharma; PMID 12695522]
- COL1A1 (Collagen alpha-1(I) chain) activates ITGAV [CellTalkDB, EMBRACE, Fantom5, STRING, Wang, iTALK; PMID 1693626]
- COL1A2 (Collagen alpha-2(I) chain) activates ITGAV [CellTalkDB, EMBRACE, Fantom5, STRING, Wang, iTALK; PMID 1693626]
- COL4A1 (Collagen alpha-1(IV) chain) activates ITGAV [CellTalkDB, EMBRACE, Fantom5, Ramilowski2015, STRING, Wang, connectomeDB2020, iTALK; PMID 14610079]
- COL4A3 (Collagen alpha-3(IV) chain) acts on ITGAV [CellTalkDB, EMBRACE, Fantom5, Ramilowski2015, STRING, Wang, connectomeDB2020, iTALK; PMID 12842087]
- COL4A4 (Collagen alpha-4(IV) chain) activates ITGAV [CellTalkDB, EMBRACE, Fantom5, STRING, Wang, iTALK; PMID 32196115]
- COL4A5 (Collagen alpha-5(IV) chain) acts on ITGAV [CellTalkDB, Fantom5, STRING, iTALK; PMID 32196115]
- COL4A6 (Collagen alpha-6(IV) chain) activates ITGAV [CellTalkDB, Fantom5, STRING, Wang, iTALK; PMID 32196115]
- CSK (Tyrosine-protein kinase CSK) activates ITGAV [Adhesome; PMID 10592173]
- CX3CL1 (Fractalkine) acts on ITGAV [connectomeDB2020; PMID 24789099]
- CXCL12 (Stromal cell-derived factor 1) acts on ITGAV [connectomeDB2020; PMID 29301984]
- EDIL3 (EGF-like repeat and discoidin I-like domain-containing protein 3) acts on ITGAV [CellTalkDB, Cellinker, EMBRACE, Fantom5, HPRD, Ramilowski2015, STRING, Wang, iTALK; PMID 11959660]
- ENG (Endoglin) acts on ITGAV [Cellinker; PMID 21708981]
- FGA (Fibrinogen alpha chain) acts on ITGAV [CellTalkDB, Fantom5, Ramilowski2015, STRING, connectomeDB2020, iTALK; PMID 15031111]
- FGB (Fibrinogen beta chain) acts on ITGAV [CellTalkDB, Fantom5, Ramilowski2015, connectomeDB2020, iTALK, talklr; PMID 15031111]
- FGF1 (Fibroblast growth factor 1) acts on ITGAV [Cellinker; PMID 18441324]
- FGF2 (Fibroblast growth factor 2) activates ITGAV [Cellinker, Wang; PMID 15297314]
- FGG (Fibrinogen gamma chain) acts on ITGAV [CellTalkDB, Fantom5, Ramilowski2015, connectomeDB2020, iTALK, talklr; PMID 15031111]
- FNDC5 (Fibronectin type III domain-containing protein 5) acts on ITGAV [connectomeDB2020; PMID 30550785]
- IBSP (Integrin-binding sialoprotein) activates ITGAV [CellTalkDB, EMBRACE, Fantom5, STRING, Wang, iTALK; PMID 32196115]
- L1CAM (Neural cell adhesion molecule L1) acts on ITGAV [CellTalkDB, Fantom5, HPRD, Ramilowski2015, STRING, connectomeDB2020, iTALK; PMID 10871287]
- LAMA4 (Laminin subunit alpha-4) activates ITGAV [CellTalkDB, EMBRACE, Fantom5, STRING, Wang, iTALK; PMID 32196115]
- LAMB1 (Laminin subunit beta-1) activates ITGAV [CellTalkDB, EMBRACE, Fantom5, STRING, Wang, iTALK; PMID 32196115]
- LAMC1 (Laminin subunit gamma-1) activates ITGAV [CellTalkDB, Fantom5, STRING, Wang, iTALK; PMID 32196115]
- MFGE8 (Lactadherin) acts on ITGAV [CellTalkDB, Cellinker, EMBRACE, Fantom5, KEGG, Ramilowski2015, STRING, connectomeDB2020, iTALK; PMID 24441829]
- NID1 (Nidogen-1) acts on ITGAV [CellTalkDB, Cellinker, EMBRACE, Fantom5, HPRD, Ramilowski2015, connectomeDB2020, iTALK; PMID 9686320]
- PAK4 (Serine/threonine-protein kinase PAK 4) activates ITGAV [HPRD, PhosphoPoint, Wang; PMID 12356872]
- PDGFB (Platelet-derived growth factor subunit B) acts on ITGAV [CellTalkDB, Fantom5, STRING, iTALK; PMID 32196115]
- PDGFRA (Platelet-derived growth factor receptor alpha) acts on ITGAV [HPRD, PhosphoPoint; PMID 11953315]
- PLA2G2A (Phospholipase A2, membrane associated) acts on ITGAV [connectomeDB2020; PMID 25398877]
- PLAU (Urokinase-type plasminogen activator) acts on ITGAV [CellTalkDB, EMBRACE, Fantom5, STRING, iTALK; PMID 32196115]
- SERPINE1 (Plasminogen activator inhibitor 1) acts on ITGAV [CellTalkDB, Fantom5, STRING, iTALK; PMID 32196115]
- VEGFA (Vascular endothelial growth factor A, long form) acts on ITGAV [CellTalkDB, Fantom5, STRING, Wang, iTALK; PMID 32196115]
- VTN (Vitronectin) activates ITGAV [CellTalkDB, EMBRACE, Fantom5, KEGG, Ramilowski2015, STRING, Wang, connectomeDB2020, iTALK; PMID 23154389]
- Signalling regulators without a cited paper, each activates ITGAV: CHAD, COL11A1, COL11A2, COL2A1, COL3A1, COL4A2, COL5A1, COL5A2, COL5A3, COL6A1, COL6A2, COL6A3, COL6A6, COMP, CSF1, LAMA1, LAMA2, LAMA3, LAMA5, LAMB2, LAMB3, LAMB4, LAMC2, LAMC3, RELN, THBS1, THBS2, THBS3, THBS4, TNN, TNR, TNXB, VWF [Wang]; PRG4, SDC1, SEPTIN9 [KEGG]
- Signalling regulators without a cited paper, each acts on ITGAV: MAPK1 [PhosphoPoint]
- SP1 (Transcription factor Sp1) activates (majority of sources) or inhibits ITGAV [ExTRI, RegNetwork, TFactS, TRED, TRRD, TRRUST, DoRothEA confidence A; PMID 10504395, 12136940, 23319049, 23345412]
- SP3 (Transcription factor Sp3) induces transcription of ITGAV [ExTRI, RegNetwork, TRED, TRRUST, DoRothEA confidence A; PMID 10504395, 12136940]
- AR (Androgen receptor) regulates transcription of ITGAV [HTRIdb; PMID 20610535]
- FOSL1 (Fos-related antigen 1) represses transcription of ITGAV [TRRUST, DoRothEA confidence D; PMID 23319049]
- FOXP3 (Forkhead box protein P3) regulates transcription of ITGAV [HTRIdb; PMID 20554955]
- HOXD3 (Homeobox protein Hox-D3) induces transcription of ITGAV [TRRUST, DoRothEA confidence D; PMID 14610084]
- JUND (Transcription factor JunD) represses transcription of ITGAV [JASPAR, TRRUST, DoRothEA confidence A; PMID 23319049]
- Transcription factors without a cited paper, each induces transcription of ITGAV: ETS1 [PAZAR, TFactS, DoRothEA confidence D]
- hsa-miR-142-5p targets the mRNA of ITGAV [miRTarBase; PMID 32902370]
- hsa-miR-192-5p targets the mRNA of ITGAV [miRTarBase; PMID 26506238]
- Small molecules without a cited paper, each acts on ITGAV: 6253 [CancerDrugsDB]
- Binding partners, no direction known: BCAR1 [Adhesome, Wang; PMID 16600665]; CD47 [Adhesome, HPRD, Wang; PMID 10545994]; ITGB1 [Adhesome, HINT, HPRD, SPIKE, Wang; PMID 1690718, 2138612, 16424009, 22178926, 14681455]; ITGB3 [Adhesome, BioGRID, DIP, HINT, HPRD, IntAct, KEGG, Lit-BM-17, SPIKE, Wang; PMID 11546839, 11884718, 15299032, 16099422, 1694173, 22178926, 24658351, 19704023, 20639902, 23106217, 24692540, 29033288, 31353240, 31964886, 8798654, 9686320, 17145710]; ITGB5 [Adhesome, HPRD, Wang; PMID 1694173, 7689573]; ITGB6 [Adhesome, DIP, HINT, HPRD, IntAct, Wang; PMID 1532572, 8120056, 21677751, 25383667, 28117447, 28534487, 37704610, 8798654]; ITGB8 [Adhesome, HINT, HPRD, Wang; PMID 1918072, 30061598, 31792290, 31955848, 36008481, 37704610]; MMP14 [Adhesome, HPRD; PMID 11741954]; PXN [Adhesome, BioGRID, Wang; PMID 16600665]; TGFB3 [ELM, HINT; PMID 25383667, 31955848]

Intercellular roles and location: adhesion, cell adhesion, cell surface, cell surface ligand, extracellular, intracellular, ligand regulator, matrix adhesion, plasma membrane, plasma membrane transmembrane, receptor, transmembrane, transmembrane predicted
NetPath pathways: Fibroblast growth factor-1 (FGF1)